MNXR175709: R466-RXN.c

Reaction: N-isopropylammelide (MNXM1102146) + NH4(+) (MNXM729302) + H2O (WATER) = CO2 (MNXM13) + 4-amino-6-(ethylamino)-1,3,5-triazin-2-ol (MNXM4358)
Not balanced or not checked.

The same reaction in each source database:
- ModelSEED rxn20728 (R466-RXN.c): CO2 + 7 H+ + Deisopropylhydroxyatrazine = H2O + NH3 + N-Isopropylammelide
